pinostrobin
Rattus norvegicus, Comparative Toxicogenomics Database, MeSH C411294

Interactions in context:
- pinostrobin inhibits the reaction [Azoxymethane results in decreased expression of BAX protein] (PMID 38078205)
- pinostrobin inhibits the reaction [Cadmium results in increased expression of BAX mRNA] (PMID 37342552)
- pinostrobin inhibits the reaction [Azoxymethane results in increased expression of BCL2 protein] (PMID 38078205)
- pinostrobin inhibits the reaction [Cadmium results in decreased expression of BCL2 mRNA] (PMID 37342552)
- pinostrobin inhibits the reaction [Cadmium results in increased expression of CASP3 mRNA] (PMID 37342552)
- pinostrobin inhibits the reaction [Methotrexate results in increased activity of CASP3 protein] (PMID 37866152)
- pinostrobin inhibits the reaction [Cadmium results in decreased activity of CAT protein] (PMID 37342552)
- pinostrobin inhibits the reaction [Methotrexate results in decreased activity of CAT protein] (PMID 37866152)
- pinostrobin inhibits the reaction [Methotrexate results in increased expression of FSHB protein] (PMID 37866152)
- pinostrobin inhibits the reaction [Cadmium results in decreased activity of GSR protein] (PMID 37342552)
- pinostrobin inhibits the reaction [Cadmium results in increased expression of HAVCR1 protein] (PMID 37342552)
- pinostrobin inhibits the reaction [Azoxymethane results in decreased expression of IL10 protein] (PMID 38078205)
- pinostrobin inhibits the reaction [Cadmium results in increased expression of IL1B protein] (PMID 37342552)
- pinostrobin inhibits the reaction [Methotrexate results in increased expression of IL1B protein] (PMID 37866152)
- pinostrobin inhibits the reaction [Azoxymethane results in increased expression of IL6 protein] (PMID 38078205)
- pinostrobin inhibits the reaction [Cadmium results in increased expression of IL6 protein] (PMID 37342552)
- pinostrobin inhibits the reaction [Methotrexate results in increased expression of IL6 protein] (PMID 37866152)
- pinostrobin inhibits the reaction [Cadmium results in increased expression of LCN2 protein] (PMID 37342552)
- pinostrobin inhibits the reaction [Methotrexate results in increased expression of LHB protein] (PMID 37866152)
- pinostrobin inhibits the reaction [Cadmium results in increased expression of NOS2 protein] (PMID 37342552)
- pinostrobin inhibits the reaction [Methotrexate results in increased activity of NOS2 protein] (PMID 37866152)
- pinostrobin inhibits the reaction [Cadmium results in increased expression of PTGS2 protein] (PMID 37342552)
- pinostrobin inhibits the reaction [Azoxymethane results in increased expression of TNF protein] (PMID 38078205)
- pinostrobin inhibits the reaction [Cadmium results in increased expression of TNF protein] (PMID 37342552)
- pinostrobin inhibits the reaction [Methotrexate results in increased expression of TNF protein] (PMID 37866152)
- pinostrobin inhibits the reaction [Methotrexate results in increased expression of TNFRSF11A protein] (PMID 37866152)

Effects on cell and tissue processes:
- pinostrobin inhibits the reaction [Azoxymethane results in increased cell population proliferation], in Colon, Cells (PMID 38078205)
- pinostrobin inhibits the reaction [[Cadmium affects creatinine metabolic process] which results in increased abundance of Creatinine], in Kidney (PMID 37342552)
- pinostrobin inhibits the reaction [Cadmium results in decreased cytochrome-c oxidase activity], in Kidney, Mitochondria (PMID 37342552)
- pinostrobin inhibits the reaction [[Azoxymethane results in increased detection of oxidative stress] which results in increased abundance of Malondialdehyde], in Colon (PMID 38078205)
- pinostrobin inhibits the reaction [[Methotrexate results in increased detection of oxidative stress] which results in increased abundance of Malondialdehyde], in Ovary (PMID 37866152)
- pinostrobin inhibits the reaction [[Methotrexate results in increased detection of oxidative stress] which results in increased abundance of Nitric Oxide], in Ovary (PMID 37866152)
- pinostrobin inhibits the reaction [[Methotrexate affects estrogen metabolic process] which results in decreased abundance of Estradiol], in Serum (PMID 37866152)
- pinostrobin inhibits the reaction [[Methotrexate affects glutathione metabolic process] which results in decreased abundance of Glutathione], in Ovary (PMID 37866152)
- pinostrobin inhibits the reaction [Cadmium results in decreased glutathione peroxidase activity], in Kidney (PMID 37342552)
- pinostrobin inhibits the reaction [Methotrexate results in decreased glutathione peroxidase activity], in Ovary (PMID 37866152)
- pinostrobin inhibits the reaction [[Cadmium affects tricarboxylic acid cycle] which results in decreased isocitrate dehydrogenase [NAD(P)+] activity], in Kidney (PMID 37342552)
- pinostrobin inhibits the reaction [Cadmium results in decreased isocitrate dehydrogenase [NAD(P)+] activity], in Kidney (PMID 37342552)
- pinostrobin inhibits the reaction [Azoxymethane results in increased leukocyte migration involved in inflammatory response], in Colon (PMID 38078205)
- pinostrobin inhibits the reaction [Cadmium results in increased leukocyte migration involved in inflammatory response], in Kidney (PMID 37342552)
- pinostrobin inhibits the reaction [Methotrexate results in increased leukocyte migration involved in inflammatory response], in Ovary (PMID 37866152)
- pinostrobin inhibits the reaction [[Azoxymethane results in increased lipid oxidation] which results in increased abundance of Malondialdehyde], in Colon (PMID 38078205)
- pinostrobin inhibits the reaction [[Cadmium affects lipid oxidation] which results in increased abundance of Malondialdehyde], in Kidney (PMID 37342552)
- pinostrobin inhibits the reaction [[Cadmium affects tricarboxylic acid cycle] which results in decreased malate dehydrogenase activity], in Kidney (PMID 37342552)
- pinostrobin inhibits the reaction [Cadmium results in decreased malate dehydrogenase activity], in Kidney (PMID 37342552)
- pinostrobin inhibits the reaction [[Cadmium affects regulation of mitochondrial membrane potential] which results in increased membrane depolarization], in Kidney, Mitochondria (PMID 37342552)
- pinostrobin inhibits the reaction [Cadmium results in increased membrane depolarization], in Kidney, Mitochondria (PMID 37342552)
- pinostrobin inhibits the reaction [Azoxymethane results in increased mitotic cell cycle], in Colon, Epithelial Cells (PMID 38078205)
- pinostrobin inhibits the reaction [Cadmium results in decreased NADH dehydrogenase (ubiquinone) activity], in Kidney, Mitochondria (PMID 37342552)
- pinostrobin inhibits the reaction [Azoxymethane affects nucleus organization], in Colon, Epithelial Cells (PMID 38078205)
- pinostrobin inhibits the reaction [Methotrexate results in increased ovarian follicle atresia], in Ovary (PMID 37866152)
- pinostrobin inhibits the reaction [[Cadmium affects tricarboxylic acid cycle] which results in decreased oxoglutarate dehydrogenase (succinyl-transferring) activity], in Kidney (PMID 37342552)
- pinostrobin inhibits the reaction [Cadmium results in decreased oxoglutarate dehydrogenase (succinyl-transferring) activity], in Kidney (PMID 37342552)
- pinostrobin inhibits the reaction [[Methotrexate affects progesterone metabolic process] which results in decreased abundance of Progesterone], in Serum (PMID 37866152)
- pinostrobin inhibits the reaction [[Cadmium affects reactive oxygen species metabolic process] which results in increased abundance of Reactive Oxygen Species], in Kidney (PMID 37342552)
- pinostrobin inhibits the reaction [Cadmium affects regulation of mitochondrial membrane potential], in Kidney, Mitochondria (PMID 37342552)
- pinostrobin inhibits the reaction [[Cadmium affects tricarboxylic acid cycle] which results in decreased succinate dehydrogenase activity], in Kidney (PMID 37342552)
- pinostrobin inhibits the reaction [Cadmium results in decreased succinate dehydrogenase activity], in Kidney (PMID 37342552)
- pinostrobin inhibits the reaction [Cadmium results in decreased succinate dehydrogenase (ubiquinone) activity], in Kidney, Mitochondria (PMID 37342552)
- pinostrobin inhibits the reaction [Cadmium results in decreased superoxide dismutase activity], in Kidney (PMID 37342552)
- pinostrobin inhibits the reaction [Methotrexate results in decreased superoxide dismutase activity], in Ovary (PMID 37866152)
- pinostrobin inhibits the reaction [Cadmium affects tricarboxylic acid cycle], in Kidney (PMID 37342552)
- pinostrobin inhibits the reaction [Cadmium results in decreased ubiquinol-cytochrome-c reductase activity], in Kidney, Mitochondria (PMID 37342552)
- pinostrobin inhibits the reaction [[Cadmium affects urea metabolic process] which results in increased abundance of Urea], in Kidney (PMID 37342552)
